(Neu5Ac)3
KEGG glycan G00960

Properties:
* Mass: 891.8
* Composition: (Neu5Ac)3
